Pathway: coenzyme A biosynthesis
Organism: Corynebacterium glutamicum (Brevibacterium saccharolyticum)

Class: Cofactor biosynthesis

Sub-pathway: CoA from (R)-pantothenate
Step 5 of 5: Dephospho-CoA kinase, gene coaE, UniProt P56187, EC 2.7.1.24
  3'-dephospho-CoA + ATP = ADP + CoA + H(+) [RHEA:18245]
  Location: Cytoplasm
  Evidence for the pathway: by sequence model
